Signalling family: Signaling by Growth arrest
Organism: Homo sapiens
Source: CellPhoneDB v5

Ligand -> receptor pairs (+ joins subunits):
- GAS6 -> AXL (ligand-receptor)
- GAS6 -> TYRO3 (ligand-receptor)
- GAS6 -> MERTK (ligand-receptor)

Ligand-side genes: GAS6 (Growth arrest-specific protein 6)
Receptor genes: AXL (Tyrosine-protein kinase receptor UFO); MERTK (Tyrosine-protein kinase Mer); TYRO3 (Tyrosine-protein kinase receptor TYRO3)